MNXR200132: phospholipase A2

Reaction: H(+) (MNXM1) + (4Z,7Z,10Z,13Z,16Z,19Z)-docosahexaenoate (MNXM7161) + 1-hexadecanoyl-sn-glycero-3-phosphate (MNXM732965) = 1-hexadecanoyl-2-(4Z,7Z,10Z,13Z,16Z,19Z-docosahexaenoyl)-sn-glycero-3-phosphate (MNXM66494) + H2O (WATER)
Mass and charge balanced.
Compounds:
- H(+) (MNXM1; mnx:PROTON), H, charge 1, SMILES [H+]
- (4Z,7Z,10Z,13Z,16Z,19Z)-docosahexaenoate (MNXM7161; chebi:77016), C22H31O2, charge -1, SMILES CC/C=C\C/C=C\C/C=C\C/C=C\C/C=C\C/C=C\CCC(=O)[O-]
- 1-hexadecanoyl-sn-glycero-3-phosphate (MNXM732965; chebi:57518), C19H37O7P, charge -2, SMILES CCCCCCCCCCCCCCCC(=O)OC[C@@H](O)COP(=O)([O-])[O-]
- 1-hexadecanoyl-2-(4Z,7Z,10Z,13Z,16Z,19Z-docosahexaenoyl)-sn-glycero-3-phosphate (MNXM66494; chebi:82928), C41H67O8P, charge -2, SMILES CC/C=C\C/C=C\C/C=C\C/C=C\C/C=C\C/C=C\CCC(=O)O[C@H](COC(=O)CCCCCCCCCCCCCCC)COP(=O)([O-])[O-]
- H2O (WATER; mnx:WATER), H2O, charge 0, SMILES [H]O[H]
EC numbers: 3.1.1.4 (phospholipase A2)

The same reaction in each source database:
- MetaCyc RXN-23573: PA(16:0/22:6) + H2O => 1-palmitoyl-sn-glycerol 3-phosphate + (4Z,7Z,10Z,13Z,16Z,19Z)-docosahexaenoate + H+
